UMI-77
organism not stated, Comparative Toxicogenomics Database, MeSH C000592878

UMI-77 analog binds to protein:
- BCL2, BCL2A1A, BCL2L1, BCL2L2, MCL1 (PMID 24019208)

UMI-77 binds to protein:
- BCL2, BCL2A1A, BCL2L1, BCL2L2, MCL1 (PMID 24019208)
